Organism: Arabidopsis thaliana
Source: AraCyc 15.0

Reactions in order:
1. gibberellin A12 + 2-oxoglutarate + oxygen => gibberellin A15 (open lactone form) + succinate + CO2 (EC 1.14.11)
   enzyme: gibberellin 20-oxidase, encoded by GA20ox3 (AT5G07200.1), GA20ox2 (AT5G51810.1), GA20ox1 (AT4G25420.1); evidence: experimental, PMID 7630935
   enzyme: (gibberellin-12), 2-oxoglutarate:oxygen oxidoreductase, encoded by AT3G19010.1; evidence: computational
   enzyme: gibberellin 20-oxidase, encoded by GA20ox4 (AT1G60980.1); evidence: author statement, PMID 18069939
   enzyme: gibberellin A12 20-oxidase, encoded by GA20ox5 (AT1G44090.1); evidence: author statement, PMID 18069939
2. gibberellin A15 (open lactone form) + oxygen + 2-oxoglutarate => gibberellin A24 + H2O + CO2 + succinate (EC 1.14.11)
   enzyme: gibberellin 20-oxidase, encoded by GA20ox2 (AT5G51810.1), GA20ox3 (AT5G07200.1), GA20ox1 (AT4G25420.1); evidence: experimental, PMID 7630935
   enzyme: (gibberellin-15), 2-oxoglutarate:oxygen oxidoreductase, encoded by AT3G19010.1; evidence: computational
3. gibberellin A24 + 2-oxoglutarate + oxygen => H+ + gibberellin A9 + 2 CO2 + succinate (EC 1.14.11)
   enzyme: (gibberellin-24), 2-oxoglutarate:oxygen oxidoreductase, encoded by AT3G19010.1; evidence: computational
   enzyme: gibberellin 20-oxidase, encoded by GA20ox1 (AT4G25420.1), GA20ox3 (AT5G07200.1), GA20ox2 (AT5G51810.1); evidence: experimental, PMID 7630935
   enzyme: gibberellin 20-oxidase, encoded by GA20ox4 (AT1G60980.1)
4. gibberellin A9 + 2-oxoglutarate + oxygen => gibberellin A4 + succinate + CO2 (EC 1.14.11)
   enzyme: GA9 3β-hydroxylase, encoded by AT1G14120.1, AT1G14130.1; evidence: computational
   enzyme: gibberellin9 3-oxidase, encoded by GA3ox2 (AT1G80340.1); Km gibberellin A9 1 µM; evidence: experimental, PMID 9836749
   enzyme: gibberellin 3-oxidase, encoded by GA3ox1 (AT1G15550.1); Km gibberellin A9 1 µM; evidence: experimental, PMID 9625708. Note: A Vmax value of 6.8 pmol.min^-1.mg^-1 was determined in the reaction described in [PMID 9625708].
5. gibberellin A24 + 2-oxoglutarate + oxygen => H+ + gibberellin A25 + CO2 + succinate (EC 1.14.11)
   enzyme: gibberellin 20-oxidase, encoded by GA20ox3 (AT5G07200.1), GA20ox2 (AT5G51810.1); evidence: experimental, PMID 7630935
   enzyme: gibberellin 20-oxidase, encoded by GA20ox1 (AT4G25420.1); evidence: author statement, experimental, PMID 7630935, 15923331
   follows step 2
6. gibberellin A25 + 2-oxoglutarate + oxygen => gibberellin A13 + succinate + CO2 (EC 1.14.11)
   no enzyme is linked to this step in the database
7. gibberellin A24 + 2-oxoglutarate + oxygen => gibberellin A36 + succinate + CO2 (EC 1.14.11)
   enzyme: gibberellin 3-oxidase, encoded by GA3ox1 (AT1G15550.1); evidence: experimental, PMID 9625708
   follows step 2

Genes (10): GA20OX3, GA20OX2, AT3G19010, GA20OX4, GA20OX1, GA20OX5, AT1G14120, GA3OX2, AT1G14130, GA3OX1

Pathway name: gibberellin biosynthesis I (non C-3, non C-13 hydroxylation)

Identifier: PWY-5070
Synonyms: gibberellin biosynthesis I (late C-3 hydroxylation); gibberellin biosynthesis I (late C-13 hydroxylation)
Pathway class: Gibberellin biosynthesis
Linked pathways: gibberellin A12 -> GA12 biosynthesis
Evidence: experimental
References: PMID 5638147, 11986764, 15075394

Summary:
General information: At the time of this review, 136 fully characterized gibberellins (starting with GA1 [PMID 5638147]) have been identified in more than a hundred vascular plant species, seven bacteria and seven fungi [PMID 11986764]. Of these gibberellins only a few have biological activity. Many of the GAs identified early in the history of the discovery of these hormones are the ones which possess the highest biological activity. These include GA1, GA3, GA4, GA5, GA6 and GA7. GA1 is the most active GA for stem elongation in Zea mays and Pisum sativum, while GA4 is the most active GA in Cucurbitaceae and in Arabidopsis thaliana. GA3 (gibberellic acid), on the other hand, has been identified in more than 40 plants and is the major GA in the fungus Gibberella fujikuroi. GA3 is used commercially to promote seed germination, stem elongation and fruit growth. In Lolium, GA5 and GA6 have been shown to enhance flowering, whilst GA1 and GA4 enhanced stem elongation [PMID 12475622].

Gibberellins are diterpenes which, in higher plants, are synthesized in the plastids from glyceraldehyde-3-phosphate and pyruvate via the isopentenyl diphosphate (IPP). They all have either 19 or 20 carbon units grouped into either four or five ring systems (see C20 skeleton and C19 skeleton, respectively). The fifth ring is a lactone ring. GAs containing a tetracyclic ent-gibberellane structure (C20 skeleton) are called C20-GAs, whereas GAs containing a pentacyclic 20-nor-ent-gibberellane structure (C19 skeleton) are called C19-GAs. C20-GAs do not usually have biological activity but can be metabolized to active C19-GAs (note that not all C19-GAs are bioactive).

Gibberellins are believed to be synthesized in young tissues of the shoot and also the developing seed. It is uncertain whether young root tissues also produce gibberellins. There is also some evidence that leaves may be the source of some biosynthesis.

Active gibberellins show many physiological effects, each depending on the type of gibberellin present as well as the species of plant. Some of the physiological processes stimulated by gibberellins are: i) stimulation of stem elongation by stimulating cell division and elongation, ii) stimulation of bolting/flowering in response to long days, iii) interruption of seed dormancy in plants requiring stratification or light to induce germination, iv) stimulation of enzyme production (α-amylases) in germinating cereal grains for mobilization of seed reserves, v) induction of maleness in dioecious flowers (sex expression), vi) parthenocarpic (seedless) fruit development, and vii) delay of senescence in leaves and citrus fruits.

Certain commercial chemicals which are used to stunt growth do so in part because they block the synthesis of gibberellins. Some of these chemicals are phosphon D, amo-1618, cycocel, ancymidol and paclobutrazol (more inhibitors of GA biosynthesis can be found in ). During active growth, the plant will maintain giberellin homeostasis by metabolizing most gibberellins by rapid hydroxylation to inactive conjugates. Active gibberellin A3 is degraded much slower which helps to explain the symptoms observed in the disease bakanae caused by the rice pathogen Gibberella fujikuroi. This pathogen produces large amounts of GA3 which it secretes. Inactive conjugates might be stored or translocated via the phloem and xylem before their release (activation) at the proper time and in the proper tissue.

This pathways: GA12, the first true gibberellin is synthesized in plastids (see GA12 biosynthesis). It is then further oxidized in the cytosol to a wide range of gibberellins. Depending on the sequence of hydroxylation at the 3β- and 13-positions, parallel pathways branch from GA12 to the C19-GAs, the number and prevalence of these branch pathways varying from species to species. The presence of the non 3, 13-hydroxylation branch pathway (also known as late 3, 13-hydroxylation), a pathway originating from GA12 and leading to the hydroxylated C19 GA4 has been demonstrated in many species including rice, wheat and Arabidopsis thaliana [PMID 15075394, 16160850, 2236013].

Enzymes: The reactions of this pathway are catalyzed by 2-oxoglutarate-dependent dioxygenases. The first enzyme, gibberellin 20-oxidase, catalyzes the removal of C-20, thereby forming the C19-skeleton in GA4. This enzyme performs the sequential oxidation of C-20 to the alcohol and aldehyde, followed by the removal of the C atom through formation of the 4, 10-lactone ring. The alcohol intermediate (GA15) must be in its open lactone form (free alcohol) to be catalyzed by the enzyme. It is however extracted from plants in its closed δ-lactone form (gibberellin A15 (closed lactone form)) which is no longer oxidized by GA20-oxidases. Although it is not certain whether this form occurs naturally in planta or is an artifact of the extraction procedure, it is interesting to note that spinach cell-free extracts contain an enzyme able to catalyze the conversion of the δ-lactone form to its free alcohol form. Additional oxidation reactions leading to the formation of growth-active GAs such as GA4 are performed by gibberellin 3-oxidases which, depending on the species, are varyingly regiospecific.
